# Uncharacterized protein ypfI (ypfI, b2474, UniProt P76562)

Organism: Escherichia coli K-12 MG1655
EC: 2.3.1.193, 2.3.1.-
General function: Involved in tRNA binding

## Metabolites
Acetyl-CoA; Adenosine triphosphate; ADP; Inorganic phosphate

## Gene Ontology
Function: acetyltransferase activity; acyltransferase activity; catalytic activity; N-acetyltransferase activity; transferase activity; transferase activity, transferring acyl groups; transferase activity, transferring acyl groups other than amino-acyl groups
Process: metabolic process

## References
PMID 9278503, PMID 16738553, PMID 9205837